TRNA modification in Geobacter metallireducens (strain ATCC 53774 / DSM 7210 / GS-15)

Class: tRNA modification

Member: tRNA-cytidine(32) 2-sulfurtransferase, gene ttcA (Gmet_3336), UniProt Q39QC5, EC 2.8.1.-
  cytidine(32) in tRNA + S-sulfanyl-L-cysteinyl-[cysteine desulfurase] + AH2 + ATP => 2-thiocytidine(32) in tRNA + L-cysteinyl-[cysteine desulfurase] + A + AMP + diphosphate + H(+) [RHEA:57048]
  Cofactors: Mg(2+), [4Fe-4S] cluster
  Location: Cytoplasm
  Evidence for the pathway: by sequence model
